Organism: Mus musculus

Ligands in cell-cell communication lists:
L-Asparagine: listed by MEBOCOST; metabolite transporter
L-Glutamine: listed by MEBOCOST; metabolite transporter
L-Homoserine: listed by MEBOCOST; metabolite transporter
L-Isoleucine: listed by MEBOCOST; metabolite transporter; PMID 31997805
L-Leucine: listed by MEBOCOST; metabolite transporter; PMID 31997805
L-Methionine: listed by MEBOCOST; metabolite transporter
L-Phenylalanine: listed by MEBOCOST; metabolite transporter
L-Serine: listed by MEBOCOST; metabolite transporter
L-Threonine: listed by MEBOCOST; metabolite transporter
L-Valine: listed by MEBOCOST; metabolite transporter; PMID 31997805

Receptor: Slc43a1
Protein name: Large neutral amino acids transporter small subunit 3